CACTIN: pathway-derived functional interactions
Reactome functional interaction network. Organism: Homo sapiens.

- CACTIN acts on [catalysis, same complex, shared input] C9ORF78, LENG1, NKAP.
- CACTIN acts on [catalysis, shared input] CWF19L2, GCFC2, TFIP11.
- CACTIN acts on and is acted on by [catalysis, same complex, shared input] DHX15.
- CACTIN is acted on by [catalysis, same complex, shared input] ACIN1, ALYREF, AQR, BCAS2, BUD31, CASC3, CCDC12, CDC40, CDC5L, CHERP, CRNKL1, CTNNBL1, CWC15, CWC22, DDX39B, DDX46, DDX5, EFTUD2, EIF4A3, FUS, GTF2F1, GTF2F2, HNRNPA1, HNRNPA2B1, HNRNPA3, HNRNPC, HNRNPD, HNRNPF, HNRNPH1, HNRNPH2, HNRNPK, HNRNPL, HNRNPM, HNRNPR, HNRNPU, HSPA8, ISY1, MAGOH, MAGOHB, MTREX, NCBP1, NCBP2, PCBP1, PCBP2, PHF5A, PLRG1, PNN, POLR2A, POLR2B, POLR2C, POLR2D, POLR2E, POLR2F, POLR2G, POLR2H, POLR2I, POLR2J, POLR2K, POLR2L, PPIE, PPIG, PPIL1, PPIL2, PPIL3, PPIL4, PPWD1, PQBP1, PRCC, PRPF19, PRPF8, PTBP1, PUF60, RBM10, RBM17, RBM22, RBM8A, RBMX, RNPS1, SAP18, SMNDC1, SNRNP200, SNRNP40, SNRPA1, SNRPB, SNRPB2, SNRPD1, SNRPD2, SNRPD3, SNRPE, SNRPF, SNRPG, SNRPN, SNW1, SRRM1, SRRM2, SRRT, SRSF1, SRSF10, SRSF11, SRSF12, SRSF2, SRSF3, SRSF4, SRSF5, SRSF6, SRSF7, SRSF8, SRSF9, SYF2, TRA2B, U2SURP, UPF3B, WBP11, XAB2, YBX1, ZNF830.
- CACTIN is acted on by [catalysis, shared input] CWC25, DHX35, DHX38, GPATCH1, NSRP1, WDR70, YJU2.
- CACTIN is functionally linked, without direction, to [same complex, shared input] DDX41, DHX8, FAM32A, FAM50A, PRKRIP1, PRPF18, SDE2, SLU7, STEEP1.